malic acid
Homo sapiens, Comparative Toxicogenomics Database, MeSH C030298

Malic acid deficiency results in increased expression of mRNA:
- MDH1 (PMID 26811028)

Malic acid results in increased expression of mRNA:
- PPARGC1A (PMID 23056435)

Interactions in context:
- APP protein mutant form results in decreased abundance of malic acid (PMID 39172838)
- PF-06840003 inhibits the reaction [APP protein mutant form results in decreased abundance of malic acid] (PMID 39172838)
- [Glutamic Acid co-treated with malic acid co-treated with Ubiquinone] inhibits the reaction [chromium hexavalent ion results in increased activity of CASP3 protein] (PMID 24732427)
- [Glutamic Acid co-treated with malic acid] inhibits the reaction [chromium hexavalent ion results in increased activity of CASP3 protein] (PMID 24732427)
- MAPT protein mutant form results in decreased abundance of malic acid (PMID 39172838)
- PF-06840003 inhibits the reaction [MAPT protein mutant form results in decreased abundance of malic acid] (PMID 39172838)

Effects on cell and tissue processes:
- [Glutamic Acid co-treated with malic acid] affects ATP metabolic process, in HeLa Cells (PMID 24732427)
- [[Glutamic Acid co-treated with malic acid] affects ATP metabolic process] which results in increased abundance of Adenosine Triphosphate, in HeLa Cells (PMID 24732427)
- [Glutamic Acid co-treated with malic acid co-treated with Ubiquinone] affects ATP metabolic process, in HeLa Cells (PMID 24732427)
- [[Glutamic Acid co-treated with malic acid co-treated with Ubiquinone] affects ATP metabolic process] which results in increased abundance of Adenosine Triphosphate, in HeLa Cells (PMID 24732427)
- [Glutamic Acid co-treated with malic acid co-treated with Ubiquinone] inhibits the reaction [[chromium hexavalent ion affects ATP metabolic process] which results in decreased abundance of Adenosine Triphosphate], in HeLa Cells (PMID 24732427)
- [Glutamic Acid co-treated with malic acid] inhibits the reaction [[chromium hexavalent ion affects ATP metabolic process] which results in decreased abundance of Adenosine Triphosphate], in HeLa Cells (PMID 24732427)
- [[Adenosine Triphosphate co-treated with lipopolysaccharide, Escherichia coli O111 B4] affects carboxylic acid metabolic process] which results in increased abundance of malic acid, in THP-1 Cells (PMID 37001609)
- [[Adenosine Triphosphate co-treated with lipopolysaccharide, Escherichia coli O111 B4 co-treated with hydroxysafflor yellow A] affects carboxylic acid metabolic process] which results in increased abundance of malic acid, in THP-1 Cells (PMID 37001609)
- [Hydrogen Peroxide affects carboxylic acid metabolic process] which results in increased abundance of malic acid, in Myocytes, Cardiac, Cell Line, Transformed (PMID 35227738)
- [Glutamic Acid co-treated with malic acid co-treated with Ubiquinone] inhibits the reaction [chromium hexavalent ion results in decreased cellular respiration], in HeLa Cells, Mitochondria (PMID 24732427)
- [Glutamic Acid co-treated with malic acid co-treated with Ubiquinone] results in increased cellular respiration, in HeLa Cells, Mitochondria (PMID 24732427)
- [Glutamic Acid co-treated with malic acid] inhibits the reaction [chromium hexavalent ion results in decreased cellular respiration], in HeLa Cells, Mitochondria (PMID 24732427)
- [Glutamic Acid co-treated with malic acid] results in increased cellular respiration, in HeLa Cells, Mitochondria (PMID 24732427)
- [[Plasticizers co-treated with Cosmetics co-treated with Flame Retardants co-treated with perfluorooctanoic acid co-treated with Phytoestrogens] affects malate metabolic process] which affects the abundance of malic acid, in MCF-7 Cells (PMID 33325755)
- [[Melatonin co-treated with ortho-topolin riboside] affects organic acid metabolic process] which results in decreased abundance of malic acid, in A549 Cells (PMID 38325522)
- [[Melatonin co-treated with ortho-topolin riboside] affects organic acid metabolic process] which results in decreased abundance of malic acid, in Lung, Cell Line, Tumor (PMID 38325522)
- [ortho-topolin riboside affects organic acid metabolic process] which results in decreased abundance of malic acid, in A549 Cells (PMID 35066937, 38325522)
- [ortho-topolin riboside affects organic acid metabolic process] which results in decreased abundance of malic acid, in Lung, Cell Line, Tumor (PMID 35066937, 38325522)
- [ortho-topolin riboside affects organic acid metabolic process] which results in decreased abundance of malic acid, in Lung, Cell Line (PMID 35066937)
- [Cantharidin affects regulation of cellular metabolic process] which results in decreased abundance of malic acid, in Hepatocytes, Cell Line (PMID 32726682)
- [ochratoxin A affects regulation of cellular metabolic process] which results in increased abundance of malic acid, in Kidney Tubules, Proximal, Cell Line (PMID 30559759)
